Organism: Francisella tularensis subsp. tularensis (strain WY96-3418)

Sub-pathway: UDP from UMP (UMPK route)
Step 1 of 1: Uridylate kinase, gene pyrH (FTW_1767), UniProt A4IZU4, EC 2.7.4.22
  UMP + ATP = UDP + ADP [RHEA:24400]
  Regulation: Inhibited by UTP.
  Location: Cytoplasm
  Function: Catalyzes the reversible phosphorylation of UMP to UDP.
  Evidence for the pathway: by sequence model

Sub-pathway: CTP from UDP
Step 2 of 2: CTP synthase, gene pyrG (FTW_1708), UniProt A4IZP3, EC 6.3.4.2
  UTP + L-glutamine + ATP + H2O = CTP + L-glutamate + ADP + phosphate + 2 H(+) [RHEA:26426]
  L-glutamine + H2O = L-glutamate + NH4(+) [RHEA:15889]
  UTP + NH4(+) + ATP = CTP + ADP + phosphate + 2 H(+) [RHEA:16597]
  Regulation: Allosterically activated by GTP, when glutamine is the substrate; GTP has no effect on the reaction when ammonia is the substrate. The allosteric effector GTP functions by stabilizing the protein conformation that binds the tetrahedral intermediate(s) formed during glutamine hydrolysis. Inhibited by the product CTP, via allosteric rather than competitive inhibition.
  Function: Catalyzes the ATP-dependent amination of UTP to CTP with either L-glutamine or ammonia as the source of nitrogen. Regulates intracellular CTP levels through interactions with the four ribonucleotide triphosphates.
  Evidence for the pathway: by sequence model

Pathway: CTP biosynthesis via de novo pathway (pyrimidine metabolism) in Francisella tularensis subsp. tularensis (strain WY96-3418).
